EC 1.11.1.B2: chloride peroxidase (vanadium-containing) (BRENDA) (part 2 of 2)

Protein in Streptomyces sp. CNH189: mcl24 (M4TL26) [Diethelm 2014, McKinnie 2018]
Natural substrates and products in Streptomyces sp. CNH189: pre-merochlorin + Cl- + H+ + H2O2 -> merochlorin A + merochlorin B + 2 H2O [Diethelm 2014]; RH + Cl- + H2O2 + H+ -> RCl + 2 H2O [McKinnie 2018]
Substrates and products in Streptomyces sp. CNH189: monochlorodimedone + bromide + H2O2 + H+ -> bromochlorodimedone + 2 H2O [Diethelm 2014]; no substrates: geraniol and nerolidol or substrate analogues closely resembling the physiological substrate pre-merochlorin [Diethelm 2014]; VCPO Mcl24 from the merochlorin biosynthetic pathway shows an incredible ability to multitask, displaying all aforementioned VCPO function-alities (oxidative halogenation, terpene cyclization, and alpha-hydroxyketone rearrangement) within one enzyme. At pH 6.0, Mcl24 catalyzes the halogenation, oxidative dearomatization, and terpene cyclization of premerochlorin to generate two dominant monochlorinated merochlorins. These structurally divergent molecules arise due to the final terpene cyclization cascade ending with a carbon-carbon bond, or oxygen-carbon bond in merochlorins A and B, respectively. Under basic conditions (pH 8.0) the product distribution of Mcl24 is altered to predominantly catalyze the formation of merochlorin X, an alpha-hydroxyketone rearranged intermediate that may be further tailored by additional biosynthetic enzymes to generate merochlorins C and D. The major mechanistic difference during the biosyntheses of these molecules involves the addition of water to the oxidatively dearomatized molecule, which Mcl24 catalyzes more favorably at a basic pH. Hydration of the benzylic cation facilitates dichlorination and the corresponding rearrangement. in vitro, Mcl24 generates a large number of by-products because of the substantial oxidative instability of the premerochlorin substrate [McKinnie 2018]
Cofactors in Streptomyces sp. CNH189: vanadate cofactor (the enzyme utilizes a vanadate prosthetic group to coordinate cosubstrate hydrogen peroxide, VHPOs perform a two-electron oxidation of electrophilic halides to generate a vanadium-bound hypohalous acid. This electrophilic halenium source can then react with electron-rich scaffolds, facilitating halogenation, cyclization, and hydration reactions) [McKinnie 2018]
Metals and ions in Streptomyces sp. CNH189: Vanadium (required, vanadium-dependent haloperoxidases (VHPOs) are not redox active at the vanadium metal center, remaining in the V5+ oxidation state, and thus do not require additional regeneration systems nor suffer oxidative inactivation during catalysis) [McKinnie 2018]
Function in Streptomyces sp. CNH189: physiological function (enzyme is involved in the biosynthesis of the merochlorin meroterpenoid antibiotics) [Diethelm 2014]; metabolism (VCPO Mcl24 is involved in halogenated meroterpenoid biosynthesis) [McKinnie 2018]; physiological function (vanadium-dependent haloperoxidases (VHPOs) enzymes facilitate electrophilic halogen incorporation into electron-rich substrates. They require vanadate, a halide source, and cosubstrate hydrogen peroxide for activity. VHPOs are responsible for halogenating the hybrid polyketide-terpenoid molecules) [McKinnie 2018]
pH optimum in Streptomyces sp. CNH189: 6 (assay at) [Diethelm 2014]; 6-8 (assay at) [McKinnie 2018]
Temperature optimum in Streptomyces sp. CNH189: 30 °C (assay at) [McKinnie 2018]
Cloning in Streptomyces sp. CNH189: expression in Escherichia coli [Diethelm 2014]; recombinant expression of His-tagged enzyme in Escherichia coli strain BL21-Gold (DE3) [McKinnie 2018]
Purification in Streptomyces sp. CNH189: recombinant His-tagged enzyme from Escherichia coli strain BL21-Gold (DE3) by nickel affinity chromatography and alternating steps of ultrafiltration and desalting gel filtration, method overview [McKinnie 2018]
Names used in Streptomyces sp. CNH189: Mcl24 [Diethelm 2014, McKinnie 2018]; vanadium-dependent chloroperoxidase [McKinnie 2018]; vanadium-dependent haloperoxidase [McKinnie 2018]; vCPO [McKinnie 2018]; VHPO [McKinnie 2018]

Protein in Serratia marcescens: studied in [Burd 1995]
Substrates and products in Serratia marcescens: indole + Cl- + H2O2 -> oxindole + monochloroindole + H2O [Burd 1995]; monochlorodimedone + Br- + H2O2 -> ? [Burd 1995]
Cofactors in Serratia marcescens: non-heme chloroperoxidase [Burd 1995]
Inhibitors (-) in Serratia marcescens: F- (0.3 mM, 50% inhibition of brominating activity) [Burd 1995]; phosphate [Burd 1995]; [Fe(CN)6]4- (0.7 mM, 50% inhibition of brominating activity) [Burd 1995]; [Fe(CN6)]3- (0.82 mM, 50% inhibition of brominating activity) [Burd 1995]
Subunits in Serratia marcescens: dimer (2 * 29000, SDS-PAGE) [Burd 1995]
Molecular weight in Serratia marcescens: 29000 Da (2 * 29000, SDS-PAGE) [Burd 1995]; 58000 Da (gel filtration) [Burd 1995]
pH optimum in Serratia marcescens: 4.1-4.9 (bromination of monochlorodimedone) [Burd 1995]
Thermal stability in Serratia marcescens: 65 °C (2 h, stable) [Burd 1995]; 70 °C (slow inactivation) [Burd 1995]
Stability in Serratia marcescens: 2-methoxyethanol, 7.5% v/v, 50% loss of activity [Burd 1995]; ethanol, 15% v/v, 50% loss of activity [Burd 1995]; methanol, 40% v/v, 50% loss of activity [Burd 1995]

Protein in Streptomyces lividans: TK64 [Bantleon 1994]
Substrates and products in Streptomyces lividans: indole + Br- + H2O2 -> ? [Bantleon 1994]; indole + Cl- + H2O2 -> oxindole + monochloroindole + H2O [Bantleon 1994]; monochlorodimedon + Cl- + H2O2 -> dichlorodimedon + H2O (no activity) [Bantleon 1994]; monochlorodimedone + Br- + H2O2 -> ? (all bacterial nonheme haloperoxidases catalyze the bromination, but not the chlorination of monochlorodimedone. Therefore, they are isolated as bromoperoxidases. While the bromination of organic compounds is very unspecific, a substrate specificity exists for the chlorination. Appropriate substrates such as indole or phenyl pyrrole derivatives are chlorinated) [Bantleon 1994]
Cofactors in Streptomyces lividans: non-heme chloroperoxidase [Bantleon 1994]
Metals and ions in Streptomyces lividans: enzyme contains no metal [Bantleon 1994]
KM in Streptomyces lividans: 2.1-2.3 mM for H2O2 (bromination of monochlorodimedone) [Bantleon 1994]; 11 mM for Br- (bromination of monochlorodimedone) [Bantleon 1994]
Subunits in Streptomyces lividans: dimer (2 * 32000, SDS-PAGE) [Bantleon 1994]
Molecular weight in Streptomyces lividans: 32000 Da (2 * 32000, SDS-PAGE) [Bantleon 1994]; 64000 Da (gel filtration) [Bantleon 1994]
pH optimum in Streptomyces lividans: 5-5.5 (bromination of monochlorodimedone) [Bantleon 1994]
Storage in Streptomyces lividans: -20°C, sodium acetate buffer, pH 5.5, stable for months [Bantleon 1994]; 6°C, 20 mM sodium acetate buffer, pH 3.5-6, or ammonium acetate buffer, pH 6-8, stable for weeks [Bantleon 1994]
Cloning in Streptomyces lividans: 3000fold overexpression in Streptomyces aureofaciens Tü24-88 [Bantleon 1994]
Purification in Streptomyces lividans: recombinant enzyme [Bantleon 1994]

Protein in Streptomyces sp. CNQ-525: napH1 (A7KH27) [McKinnie 2018]
Natural substrates and products in Streptomyces sp. CNQ-525: RH + Cl- + H2O2 + H+ -> RCl + 2 H2O [McKinnie 2018]
Substrates and products in Streptomyces sp. CNQ-525: in the napyradiomycin suite of molecules, VCPO NapH1 catalyzes the chloronium-induced cyclization of the dimethylallyl (prenyl) side chain of naphthomevalin to generate the tricyclic compound napyradiomycin A1, e.g. coverting methylated naphthomevalin analogue SF2415B1 isolated from Streptomyces aculeolatus NRRL 18442 to 7-methyl-napyradiomycin A1 (SF2415B3). Incubation of NapH1 with SF2415B1 in the presence of bromide facilitated a product consistent with bromonium-induced cyclization, which is a naturally produced napyradiomycin analogue. NapH1 halogenation is diastereoselective at the newly formed stereocenter at the chlorine atom, implying a specific facial chloronium formation and cyclization by the adjacent hydroxy group. NapH1 also catalyzes analogous chlorination and cyclization reactions on the des-methylated SF2415B1 substrate naphthomevalin. But NapH1 fails to show any catalytic activity on the linear terpene alcohol precursor ()-nerolidol or the related meroterpenoid-like compound lapachol, highlighting the extreme selectivity NapH1 has for its requisite substrate. Reactions catalyzed by NapH1 are also stereoselective, evidenced by the single enantiomer of napyradiomycin A1 generated from the synthetic, racemic naphthomevalin substrate. The concomitant, unreacted naphthomevalin recovered from a NapH1 assay, shows an opposite circular dichroism spectrum to naphthomevalin naturally isolated from Streptomyces bacteria or that produced in vitro by NapH3 reaction [McKinnie 2018]
Cofactors in Streptomyces sp. CNQ-525: vanadate cofactor (the enzyme utilizes a vanadate prosthetic group to coordinate cosubstrate hydrogen peroxide, VHPOs perform a two-electron oxidation of electrophilic halides to generate a vanadium-bound hypohalous acid. This electrophilic halenium source can then react with electron-rich scaffolds, facilitating halogenation, cyclization, and hydration reactions) [McKinnie 2018]
Metals and ions in Streptomyces sp. CNQ-525: Vanadium (required, vanadium-dependent haloperoxidases (VHPOs) are not redox active at the vanadium metal center, remaining in the V5+ oxidation state, and thus do not require additional regeneration systems nor suffer oxidative inactivation during catalysis) [McKinnie 2018]
Function in Streptomyces sp. CNQ-525: metabolism (VCPO NapH1 is involved in halogenated meroterpenoid biosynthesis) [McKinnie 2018]; physiological function (vanadium-dependent haloperoxidases (VHPOs) enzymes facilitate electrophilic halogen incorporation into electron-rich substrates. They require vanadate, a halide source, and cosubstrate hydrogen peroxide for activity. In the napyradiomycin suite of molecules, VCPO NapH1 catalyzes the chloronium-induced cyclization of the dimethylallyl (prenyl) sidechain of naphthomevalin to generate the tricyclic compound napyradiomycin A1. VHPOs are responsible for halogenating the hybrid polyketide-terpenoid molecules) [McKinnie 2018]
pH optimum in Streptomyces sp. CNQ-525: 6-8 (assay at) [McKinnie 2018]
Temperature optimum in Streptomyces sp. CNQ-525: 30 °C (assay at) [McKinnie 2018]
Cloning in Streptomyces sp. CNQ-525: recombinant expression of His-tagged enzyme in Escherichia coli strain BL21-Gold (DE3) [McKinnie 2018]
Purification in Streptomyces sp. CNQ-525: recombinant His-tagged enzyme from Escherichia coli strain BL21-Gold (DE3) by nickel affinity chromatography and alternating steps of ultrafiltration and desalting gel filtration, method overview [McKinnie 2018]
Names used in Streptomyces sp. CNQ-525: NapH1 [McKinnie 2018]; vanadium-dependent chloroperoxidase [McKinnie 2018]; vanadium-dependent haloperoxidase [McKinnie 2018]; vCPO [McKinnie 2018]; VHPO [McKinnie 2018]

Protein in Streptomyces sp.: studied in [Bernhardt 2011]
Substrates and products in Streptomyces sp.: 3-chloro-2-[(2E)-3,7-dimethylocta-2,6-dien-1-yl]-2,5,7-trihydroxy-6-methyl-3-(3-methylbut-2-en-1-yl)-2,3-dihydronaphthalene-1,4-dione + bromide + H2O2 -> (3R)-3-bromo-4a-chloro-10a-[(2E)-3,7-dimethylocta-2,6-dien-1-yl]-6,8-dihydroxy-2,2,7-trimethyl-3,4,4a,10a-tetrahydro-2H-benzo[g]chromene-5,10-dione + H+ [Bernhardt 2011]; 3-chloro-2-[(2E)-3,7-dimethylocta-2,6-dien-1-yl]-2,5,7-trihydroxy-6-methyl-3-(3-methylbut-2-en-1-yl)-2,3-dihydronaphthalene-1,4-dione + chloride + H2O2 -> (3R)-3,4a-dichloro-10a-[(2E)-3,7-dimethylocta-2,6-dien-1-yl]-6,8-dihydroxy-2,2,7-trimethyl-3,4,4a,10a-tetrahydro-2H-benzo[g]chromene-5,10-dione + H+ [Bernhardt 2011]; monochlorodimedone + chloride + H2O2 -> dichlorodimedone + H2O [Bernhardt 2011]
Metals and ions in Streptomyces sp.: Vanadium (dependent on) [Bernhardt 2011]
Function in Streptomyces sp.: metabolism (the enzyme catalyzes a highly stereoselective chlorination-cyclization reaction in napyradiomycin antibiotic biosynthesis) [Bernhardt 2011]
Variants in Streptomyces sp.: H420F (inactive) [Bernhardt 2011]; S427H (the mutant shows nearly wild type activity at approximately 70% in the monochlorodimedone assay but is unable to catalyze the conversion of 3 into 4 or 5. Instead, the mutant exclusively catalyzes the formation of 3-based bromohydrins) [Bernhardt 2011]
Cloning in Streptomyces sp.: expressed in Escherichia coli [Bernhardt 2011]
Names used in Streptomyces sp.: NapH1 [Bernhardt 2011]; vanadium-dependent chloroperoxidase [Bernhardt 2011]; vanadium-dependent haloperoxidase [Bernhardt 2011]

Protein in Wickerhamomyces anomalus: D3HIF3 (i.e. Pichia anomala or Hansenula anomala) [Joshi 2015]
Substrates and products in Wickerhamomyces anomalus: meta-vanadate and ortho-vanadate, exhibits competitive inhibition of phytase, making it bifunctional to act as haloperoxidase. Molecular docking supports vanadate to share its binding site with substrate phytate, molecular docking study and inhibition mechanism, overview. The active site of haloperoxidase shows close similarity with histidine acid phytases. Inhibition of phytase by vanadate can make the enzyme behave as a vanadate-dependent haloperoxidase provided phosphoesterase activity of the enzyme is shut down by the vanadate. The vanadate exists as an anion at pH 3.0 and possibly binds to the active site cleft of phytase, which has a cluster of positively charged amino acids arginine, lysine, and histidine below the isoelectric point (pI) of the enzyme. Upon molecular docking of metavanadate with the rPPHY, it was observed to interact with the same amino acid residues of the catalytic site, with which substrate interacts. Both inhibitor and substrate might sit into the catalytic cleft of the enzyme which is placed between conserved alpha/beta-domain and a variable alpha-domain of rPPHY. When bonding of the substrate/inhibitor was analyzed, it is found to form bonds with arginine (R70), arginine (R74), and aspartate (D344). Inhibition kinetics of phytase by metavanadate. Inhibition of phytase by metavanadate suggests the applicability of rPPHY as haloperoxidase. The reaction is carried out with KBr, metavanadate, H2O2, and phenol red, while observed intermittently for change in color from red-orange to blue-violet [Joshi 2015]; RH + Cl- + H2O2 + H+ -> RCl + 2 H2O [Joshi 2015]
Function in Wickerhamomyces anomalus: three-dimensional model of recombinant PPHY by homology modeling using the crystal structure of phytase chain A from Debaryomyces castellii (PDB ID 2gfiA) as template, inhibitor docking of sodium phytate, vanadate, and tartrate [Joshi 2015]
pH optimum in Wickerhamomyces anomalus: 6 (assay at) [Joshi 2015]
Temperature optimum in Wickerhamomyces anomalus: 37 °C (assay at) [Joshi 2015]
Cloning in Wickerhamomyces anomalus: gene pphy, sequence comparisons, subcloning in Escherichia coli XL10-Gold cells, expression in Pichia pastoris strain X33, the recombinant enzyme is secreted [Joshi 2015]
Purification in Wickerhamomyces anomalus: recombinant extracellular enzyme from Pichia pastoris strain X33 cell culture medium by lyophilization, anion exchange chromatography, and gel filtration, to homogeneity [Joshi 2015]
Names used in Wickerhamomyces anomalus: cf. EC 3.1.3.8 [Joshi 2015]; PPHY [Joshi 2015]

Protein in Leptoxyphium fumago: studied in [Baciocchi 2001, Pasta 1994, Ortiz-Bermudez 2003]
Natural substrates and products in Leptoxyphium fumago: the enzyme may have a role in the natural production of high-molecular-weight chloroaromatics and in lignin breakdown [Ortiz-Bermudez 2003]
Substrates and products in Leptoxyphium fumago: prochiral selectivity in H2O2-promoted oxidation of arylalkanols, the cleavage of the pro-S C-H bond always predominating over the cleavage of the pro-R C-H bond [Baciocchi 2001]; methyl p-tolyl sulfide + H2O2 -> p-tolyl methyl sulfoxide (in absence of Cl- the oxidation is enantioselective and an oxygen atom of H2O2 is incorporated in the sulfoxide, in the presence of Cl- the oxidation is not enantioselective and there is no incorporation of oxygen from H2O2. The sulfide oxidation takes place through an enzyme-generated freely dissociable oxidized halogen intermediate formed by the interaction of enzyme-OCl- with Cl-) [Pasta 1994]; 1-(4-ethoxy-3-methoxyphenyl)-2-(2-methoxyphenoxy)-1,3-dihydroxypropane + Cl- + H2O2 -> ? (product: uncleaved chlorinated derivatives of 1-(4-ethoxy-3-methoxyphenyl)-2-(2-methoxyphenoxy)-1,3-dihydroxypropane + 1-chloro-4-ethoxy-3-methoxybenzene + 1,2-dichloro-4-ethoxy-5-methoxybenzene. 1-chloro-4-ethoxy-3-methoxybenzene and 1,2-dichloro-4-ethoxy-5-methoxybenzene are cleavage products of the chlorinated derivatives of 1-(4-ethoxy-3-methoxyphenyl)-2-(2-methoxyphenoxy)-1,3-dihydroxypropane) [Ortiz-Bermudez 2003]
Cofactors in Leptoxyphium fumago: heme (enzyme contains heme) [Ortiz-Bermudez 2003]
Names used in Leptoxyphium fumago: CPO [Ortiz-Bermudez 2003]

Protein in Streptomyces lividans TK64: TK64 [Bantleon 1994]
Substrates and products in Streptomyces lividans TK64: indole + Br- + H2O2 -> ? [Bantleon 1994]; indole + Cl- + H2O2 -> oxindole + monochloroindole + H2O [Bantleon 1994]; monochlorodimedon + Cl- + H2O2 -> dichlorodimedon + H2O (no activity) [Bantleon 1994]; monochlorodimedone + Br- + H2O2 -> ? (all bacterial nonheme haloperoxidases catalyze the bromination, but not the chlorination of monochlorodimedone. Therefore, they are isolated as bromoperoxidases. While the bromination of organic compounds is very unspecific, a substrate specificity exists for the chlorination. Appropriate substrates such as indole or phenyl pyrrole derivatives are chlorinated) [Bantleon 1994]

Protein in Kitasatospora aureofaciens: Tu24 [Bongs 1993]
Substrates and products in Kitasatospora aureofaciens: 2 3-chloro-4-(3-chloro-2-nitrophenyl)pyrrole + 3 Cl- + H2O2 -> 2,3-dichloro-4-(3-chloro-2-nitrophenyl)pyrrole + 2,3,5-trichloro-4-(3-chloro-2-nitrophenyl)pyrrole (chlorination in the pyrrole ring) [Bongs 1993]; monochlorodimedon + Cl- + H2O2 -> dichlorodimedon + H2O (no activity) [Bongs 1993]; monochlorodimedone + Br- + H2O2 -> ? [Bongs 1993]
Cofactors in Kitasatospora aureofaciens: non-heme chloroperoxidase [Bongs 1993]

Protein in Kitasatospora aureofaciens Tu24: Tu24 [Bongs 1993]
Substrates and products in Kitasatospora aureofaciens Tu24: 2 3-chloro-4-(3-chloro-2-nitrophenyl)pyrrole + 3 Cl- + H2O2 -> 2,3-dichloro-4-(3-chloro-2-nitrophenyl)pyrrole + 2,3,5-trichloro-4-(3-chloro-2-nitrophenyl)pyrrole (chlorination in the pyrrole ring) [Bongs 1993]; monochlorodimedon + Cl- + H2O2 -> dichlorodimedon + H2O (no activity) [Bongs 1993]; monochlorodimedone + Br- + H2O2 -> ? [Bongs 1993]

Protein in Alternaria didymospora: P79087 [Winter 2009]
Metals and ions in Alternaria didymospora: vanadate [Winter 2009]
Names used in Alternaria didymospora: vanadium chloroperoxidase [Winter 2009]

References:
[Burd 1995] Burd, W.; Yourkevich, O.; Voskoboev, A.J.; van Pee, K.H. Purification and properties of a non-haem chloroperoxidase from Serratia marcescens (1995), FEMS Microbiol. Lett., 129, 255-260.
[Baciocchi 2001] Baciocchi, E.; Fabbrini, M.; Lanzalunga, O.; Manduchi, L.; Pochetti, G. Prochiral selectivity in H2O2-promoted oxidation of arylalkanols catalysed by chloroperoxidase: the role of the interactions between the OH group and the amino-acid residues in the enzyme active site (2001), Eur. J. Biochem., 268, 665-672.
[Bantleon 1994] Bantleon, R.; Altenbuchner, J.; van Pee, K.H. Chloroperoxidase from Streptomyces lividans: isolation and characterization of the enzyme and the corresponding gene (1994), J. Bacteriol., 176, 2339-2347.
[Pasta 1994] Pasta, P.; Carrea, G.; Colonna, S.; Gaggero, N. Effects of chloride on the kinetics and stereochemistry of chloroperoxidase catalyzed oxidation of sulfides (1994), Biochim. Biophys. Acta, 1209, 203-208.
[Bongs 1993] Bongs, G.; van Pee, K.H. Enzymic chlorination using bacterial nonheme haloperoxidases (1993), Enzyme Microb. Technol., 16, 53-60.
[Ortiz-Bermudez 2003] Ortiz-Bermudez, P.; Srebotnik, E.; Hammel, K.E. Chlorination and cleavage of lignin structures by fungal chloroperoxidases (2003), Appl. Environ. Microbiol., 69, 5015-5018.
[Winter 2009] Winter, J.; Moore, B. Exploring the chemistry and biology of vanadium-dependent haloperoxidases (2009), J. Biol. Chem., 284, 18577-18581.
[Bernhardt 2011] Bernhardt, P.; Okino, T.; Winter, J.M.; Miyanaga, A.; Moore, B.S. A stereoselective vanadium-dependent chloroperoxidase in bacterial antibiotic biosynthesis (2011), J. Am. Chem. Soc., 133, 4268-4270.
[Diethelm 2014] Diethelm, S.; Teufel, R.; Kaysser, L.; Moore, B.S. A multitasking vanadium-dependent chloroperoxidase as an inspiration for the chemical synthesis of the merochlorins (2014), Angew. Chem. Int. Ed. Engl., 53, 11023-11026 .
[Joshi 2015] Joshi, S.; Satyanarayana, T. Characteristics and applicability of phytase of the yeast Pichia anomala in synthesizing haloperoxidase (2015), Appl. Biochem. Biotechnol., 176, 1351-1369 .
[McKinnie 2018] McKinnie, S.M.K.; Miles, Z.D.; Moore, B.S. Characterization and biochemical assays of Streptomyces vanadium-dependent chloroperoxidases (2018), Methods Enzymol., 604, 405-424 .